Organism: Bos taurus
Type: enzyme
General function: Signal transduction mechanisms
Specific function: Regulatory subunit of the cAMP-dependent protein kinases involved in cAMP signaling in cells.

Associated metabolites
Cyclic AMP

Protein: cAMP-dependent protein kinase type I-alpha regulatory subunit (gene PRKAR1A, UniProt P00514, BMDBP00809)